Saccharomyces cerevisiae S288C: enzymatic reactions outside pathways, EC 2.7

Source: YeastPathways

Reactions:
- L-threonine + hydrogencarbonate + ATP => (L-threonylcarbamoyl)adenylate + diphosphate + H2O (EC 2.7.7.87; RXN-14569)
   enzyme: L-threonylcarbamoyladenylate synthase, encoded by SUA5 (YGL169W); evidence: experimental, PMID 23620299
- phosphoenolpyruvate + dGDP + H+ => pyruvate + dGTP (EC 2.7.1.40; RXN-14207)
   enzyme: pyruvate kinase, encoded by PYK2 (YOR347C), CDC19 (YAL038W)
- phosphoenolpyruvate + dADP + H+ => pyruvate + dATP (EC 2.7.1.40; RXN-14192)
   enzyme: pyruvate kinase, encoded by PYK2 (YOR347C), CDC19 (YAL038W)
- phosphoenolpyruvate + GDP + H+ => pyruvate + GTP (EC 2.7.1.40; RXN-14117)
   enzyme: pyruvate kinase, encoded by PYK2 (YOR347C), CDC19 (YAL038W)
- GTP + AMP <=> GDP + ADP (EC 2.7.4.4; RXN-14074)
   enzyme: nucleoside-phosphate kinase, encoded by ADK2 (YER170W)
- a [protein]-(L-serine/L-threonine) + ATP => an O-(5'-adenylyl)-L-serine/L-threonine-[protein] + diphosphate (EC 2.7.7.108; RXN0-7371)
   enzyme: [protein]-L-serine/L-threonine AMPylase, encoded by FMP40 (YPL222W); evidence: experimental, PMID 30270044
- a [protein]-L-serine + ATP => a [protein]-O-(5'-adenylyl)-L-serine + diphosphate (EC 2.7.7.108; RXN-23254)
   enzyme: [protein]-L-serine AMPylase, encoded by FMP40 (YPL222W); evidence: experimental, PMID 30270044
- a [protein]-L-tyrosine + ATP => a [protein]-O-(5'-adenylyl)-L-tyrosine + diphosphate (EC 2.7.7.108; RXN-22442)
   enzyme: [protein]-L-tyrosine AMPylase, encoded by FMP40 (YPL222W); evidence: experimental, PMID 30270044
- a ubiquitin-related modifier 1 + ATP + H+ => a carboxy-adenylated-[ubiquitin-related modifier 1] + diphosphate (EC 2.7.7; RXN-18700)
   enzyme: URM1 adenylyltransferase, encoded by UBA4 (YHR111W)
- an apo-[LYS2 L-2-aminoadipyl-carrier-protein] + coenzyme A => adenosine 3',5'-bisphosphate + a holo-[LYS2 L-2-aminoadipyl-carrier-protein] + H+ (EC 2.7.8.7; RXN-16759)
   enzyme: holo-[LYS2 peptidyl-carrier-protein] synthase, encoded by LYS5 (YGL154C); evidence: experimental, PMID 10320345
- ATP + a [mitogen-activated protein kinase]-L-tyrosine <=> a [mitogen-activated protein kinase] L-tyrosine phosphate + ADP + H+ (EC 2.7.12.2; RXN-16317)
   enzyme: mitogen-activated protein kinase kinase, encoded by STE7 (YDL159W), MKK1 (YOR231W), PBS2 (YJL128C)
   enzyme: putative mitogen-activated protein kinase kinase, encoded by MKK2 (YPL140C)
- ATP + [a DNA-directed RNA-polymerase] => ADP + phospho-[DNA-directed RNA-polymerase] (EC 2.7.11.23; RNA-POLYMERASE-SUBUNIT-KINASE-RXN)
   enzyme: Suppressor of SNf1, gene not recorded (protein CPX-1853)
   enzyme: Suppressor of Gpa1Val50 mutation, gene not recorded (protein CPX-1685)
   enzyme: Carboxy-Terminal domain Kinase, gene not recorded (protein CPX-1710)
- ATP + a [protein]-(L-serine/L-threonine) => ADP + a [protein] (L-serine/L-threonine) phosphate + H+ (EC 2.7.11, 2.7.11.11, 2.7.12.1, 2.7.11.12, 2.7.11.17, 2.7.11.1, 2.7.11.13, 2.7.11.22, 2.7.11.21, 2.7.11.34, 2.7.11.31; PROTEIN-KINASE-RXN)
   enzyme: serine/threonine protein kinase, encoded by YCK2 (YNL154C), TOR1 (YJR066W), FMP48 (YGR052W), COQ8 (YGL119W), PKP2 (YGL059W), MPS1 (YDL028C), RAD53 (YPL153C), MCK1 (YNL307C), TDA1 (YMR291W), SKY1 (YMR216C), RIM11 (YMR139W), YPK2 (YMR104C), CDC5 (YMR001C), KIN2 (YLR096W), KDX1 (YKL161C), HSL1 (YKL101W), YAK1 (YJL141C), PKP1 (YIL042C), YCK1 (YHR135C), SKS1 (YPL026C), FRK1 (YPL141C), YPL150W, HRR25 (YPL204W), ENV7 (YPL236C), ISR1 (YPR106W), DBF20 (YPR111W), PSK2 (YOL045W), PKH2 (YOL100W), SKM1 (YOL113W), YGK3 (YOL128C), RIO1 (YOR119C), KIN4 (YOR233W), HRK1 (YOR267C), MEK1 (YOR351C), ARK1 (YNL020C), NPR1 (YNL183C), RIO2 (YNL207W), FPK1 (YNR047W), RCK2 (YLR248W), ELM1 (YKL048C), PRR1 (YKL116C), YPK1 (YKL126W), KKQ8 (YKL168C), NNK1 (YKL171W), PTK1 (YKL198C), TOR2 (YKL203C), IKS1 (YJL057C), IME2 (YJL106W), HAL5 (YJL165C), PTK2 (YJR059W), PRK1 (YIL095W), KIC1 (YHR102W), SCH9 (YHR205W), ALK1 (YGL021W), RCK1 (YGL158W), TOS3 (YGL179C), RIM15 (YFL033C), CAK1 (YFL029C), SAK1 (YER129W), RTK1 (YDL025C), MRK1 (YDL079C), DUN1 (YDL101C), PRR2 (YDL214C), KIN1 (YDR122W), VHS1 (YDR247W), GCN2 (YDR283C), PKH3 (YDR466W), PKH1 (YDR490C), GIN4 (YDR507C), SPS1 (YDR523C), KCC4 (YCL024W), SAT4 (YCR008W), KIN82 (YCR091W), ALK2 (YBL009W), AKL1 (YBR059C), CHK1 (YBR274W), PSK1 (YAL017W), KIN3 (YAR018C), CDC15 (YAR019C), YCK3 (YER123W)
   enzyme: serine/threonine protein kinase regulatory subunit, gene not recorded (protein CPX-1676)
   enzyme: calmodulin-dependent protein kinase, encoded by CMK2 (YOL016C), CMK1 (YFR014C)
   enzyme: serine/threonine-protein kinase, encoded by CLA4 (YNL298W), YPK3 (YBR028C)
   enzyme: serine/threonine protein phosphatase, encoded by KSP1 (YHR082C)
   enzyme: DNA-binding serine/threonine protein kinase, encoded by TEL1 (YBL088C)
   enzyme: protein kinase C, encoded by PKC1 (YBL105C)
   enzyme: cyclin-dependent serine/threonine-protein kinase, gene not recorded (protein CPX-1699)
   enzyme: cyclin-dependent kinase, gene not recorded (protein CPX-342)
- a sphingoid base + ATP <=> a sphingoid 1-phosphate + ADP + H+ (EC 2.7.1.91; RXN-11376)
   enzyme: sphinganine kinase, encoded by YSR3 (YKR053C), LCB3 (YJL134W)
- all apo-acyl carrier proteins + coenzyme A => adenosine 3',5'-bisphosphate + all holo-acyl carrier proteins + H+ (EC 2.7.8.7; HOLO-ACP-SYNTH-RXN)
   enzyme: Phosphopantetheine:Protein Transferase, encoded by PPT2 (YPL148C)
- 1D-myo-inositol 3-diphosphate 1,2,4,5,6-pentakisphosphate + ATP => 3,5-bisdiphosphoinositol-1D-myo-inositol 2,3,4,6-tetrakisphosphate + ADP + H+ (EC 2.7.4.24; RXN-10973)
   enzyme: 3-diphosphoinositol pentakisphosphate 5-kinase, encoded by VIP1 (YLR410W)
- ATP + phytate => ADP + 1D-myo-inositol 1-diphosphate 2,3,4,5,6-pentakisphosphate (EC 2.7.4.24; RXN-10972)
   enzyme: pKC1 Suppressor, encoded by KCS1 (YDR017C)
- ATP + phytate + H+ => ADP + 1D-myo-inositol 3-diphosphate 1,2,4,5,6-pentakisphosphate (EC 2.7.4; RXN-10971)
   enzyme: pKC1 Suppressor, encoded by KCS1 (YDR017C)
- ATP + a [mitogen-activated protein kinase]-L-threonine <=> a [mitogen-activated protein kinase] L-threonine phosphate + ADP + H+ (EC 2.7.12.2; 2.7.12.2-RXN)
   enzyme: Mitogen-activated Kinase Kinase, encoded by MKK2 (YPL140C)
   enzyme: Mitogen-activated protein Kinase-Kinase, encoded by MKK1 (YOR231W)
   enzyme: Polymyxin B Sensitivity, encoded by PBS2 (YJL128C)
   enzyme: STErile, encoded by STE7 (YDL159W)
- ATP + a [MAP kinase kinase]-(L-serine/L-threonine) => ADP + a [MAP kinase kinase] (L-serine/L-threonine) phosphate + H+ (EC 2.7.11.25; 2.7.11.25-RXN)
   enzyme: mitogen-activated protein kinase kinase kinase, encoded by SSK22 (YCR073C), SSK1 (YLR006C), BCK1 (YJL095W)
   enzyme: Suppressor of Sensor Kinase, encoded by SSK2 (YNR031C)
   enzyme: STErile, encoded by STE11 (YLR362W)
   enzyme: mitogen-activated protein kinase kinase kinase kinase, encoded by STE20 (YHL007C)
- ATP + a protein containing an (L-serine/L-threonine)-L-proline motif => ADP + a protein containing a phosphorylated (L-serine/L-threonine)-L-proline motif + H+ (EC 2.7.11.24; 2.7.11.24-RXN)
   enzyme: mitogen-activated protein kinase, encoded by HOG1 (YLR113W)
   enzyme: SMK1, encoded by SMK1 (YPR054W)
   enzyme: mitogen-activated serine/threonine-protein kinase, encoded by SLT2 (YHR030C), FUS3 (YBL016W)
   enzyme: Kinase Suppressor of Sst2 mutations, encoded by KSS1 (YGR040W)
- ATP + a [pyruvate dehydrogenase E1 α subunit]-L-serine => ADP + a [pyruvate dehydrogenase E1 α subunit]-O-phospho-L-serine + H+ (EC 2.7.11.2; 2.7.11.2-RXN)
   enzyme: Protein Kinase of PDH, encoded by PKP1 (YIL042C)
- a 2'-deoxyribonucleoside 5'-triphosphate + a deoxyribonucleic acid => diphosphate + a deoxyribonucleic acid (EC 2.7.7.49; RNA-DIRECTED-DNA-POLYMERASE-RXN)
   enzyme: Ever Shorter Telomeres, gene not recorded (protein CPX-3298)
- D-ribofuranose + ATP => D-ribofuranose 5-phosphate + ADP + H+ (EC 2.7.1.15; RIBOKIN-RXN)
   enzyme: ribokinase, encoded by RBK1 (YCR036W)
- uridine + GTP => H+ + UMP + GDP (EC 2.7.1.48; URKI-RXN)
   enzyme: uridine kinase, encoded by URK1 (YNR012W), DAS2 (YDR020C)
- a tRNA precursor + 2 CTP + ATP => a tRNA containing a 3' CCA end + 3 diphosphate (EC 2.7.7.72; TRNA-CYTIDYLYLTRANSFERASE-RXN)
   enzyme: CCA tRNA nucleotidyltransferase, encoded by CCA1 (YER168C)
- ATP + a ribonucleic acid => diphosphate + a ribonucleic acid (EC 2.7.7.19; POLYNUCLEOTIDE-ADENYLYLTRANSFERASE-RXN)
   enzyme: polynucleotide adenylyltransferase, gene not recorded (protein CPX-1680)
- a 5'-dephospho-[DNA] + ATP <=> a 5'-phospho-[DNA] + ADP + H+ (EC 2.7.1.78; POLYNUCLEOTIDE-5-HYDROXYL-KINASE-RXN)
   enzyme: polynucleotide 5'-hydroxyl-kinase, encoded by GRC3 (YLL035W)
- ATP + 5-(2-hydroxyethyl)-4-methylthiazole => H+ + ADP + 4-methyl-5-(2-phosphooxyethyl)thiazole (EC 2.7.1.50; THIAZOLSYN3-RXN)
   enzyme: hydroxyethylthiazole kinase, encoded by THI6 (YPL214C); inhibited by 2-amino-4-methyl-5-hydroxyethylthiazole (competitive), p-chloromercuribenzoate; Km 5-(2-hydroxyethyl)-4-methylthiazole 5.7 µM, ATP 790 µM; evidence: experimental, PMID 8394314, 7982968
- thiamine diphosphate + ATP => thiamine triphosphate + ADP (EC 2.7.4.15; THIAMIN-DIPHOSPHATE-KINASE-RXN)
   enzyme: thiamine diphosphate kinase, gene not recorded; activated by Mg2+; evidence: experimental, PMID 3034239
- sulfate + H+ + ADP <=> adenosine 5'-phosphosulfate + phosphate (EC 2.7.7.5; SULFATE-ADENYLYLTRANSFERASE-ADP-RXN)
   enzyme: bifunctional AP-4-A phosphorylase/ADP sulfurylase, encoded by APA2 (YDR530C)
   enzyme: ADP-sulfurylase, encoded by APA1 (YCL050C)
- NADH + ATP => H+ + NADPH + ADP (EC 2.7.1, 2.7.1.86; NADH-KINASE-RXN)
   enzyme: NADH kinase, encoded by POS5 (YPL188W); Km ATP 450 µM, NADH 490 µM; evidence: experimental, PMID 12727869, 12912900, 20889970, 16621727, 16680368, 19158096. Note: Vmax/Km (NAD) = 121  Vmax/Km (ATP) = 99.1
   enzyme: NADH kinase, encoded by YEF1 (YEL041W); activated by Mg2+, Ca2+, Mn2+, Co2+; inhibited by Cu2+, Li+, Zn2+, Na+, mercuric chloride, Fe2+; Km NADH 2000 µM; evidence: experimental, PMID 15978040
   enzyme: NADH kinase, encoded by UTR1 (YJR049C); activated by Mn2+, Zn2+, Mg2+; inhibited by NADPH, p-chloromercuribenzoate, mercuric chloride; Km NADH 3900 µM; evidence: experimental, PMID 11425472, 15978040
- NAD+ + ATP => H+ + NADP+ + ADP (EC 2.7.1, 2.7.1.23; NAD-KIN-RXN)
   enzyme: NAD(+) kinase, encoded by UTR1 (YJR049C); activated by Mg2+, Mn2+, Zn2+; inhibited by p-chloromercuribenzoate, mercuric chloride, NADPH; Km ATP 600 µM, NAD+ 500 µM; evidence: experimental, PMID 11425472, 8662826, 16680368, 15978040, 16760478
   enzyme: NAD(+) kinase, encoded by POS5 (YPL188W); Km ATP 890 µM, NAD+ 5300 µM; evidence: experimental, PMID 12727869, 12912900, 20889970, 16621727, 16680368, 19158096. Note: Vmax/Km (NAD) = 0.98  Vmax/Km (ATP) = 3.9
   enzyme: NAD(+) kinase, encoded by YEF1 (YEL041W); activated by Co2+, Mg2+, Ca2+, Mn2+; inhibited by Na+, mercuric chloride, Zn2+, Cu2+, Fe2+, Li+; Km ATP 170 µM, NAD+ 1900 µM; evidence: experimental, PMID 15978040
- a diphospho-5'-ribonucleotide-[mRNA] + GTP + H+ => a 5'-(5'-triphosphoguanosine)-(nucleotide)-[mRNA] + diphosphate (EC 2.7.7.50; MRNA-GUANYLYLTRANSFERASE-RXN)
   enzyme: mRNA guanylyltransferase, encoded by CEG1 (YGL130W); activated by Mg2+; Km GTP 5 µM; evidence: experimental, PMID 1315757. Note: The enzyme forms a covalent enzyme-GMP intermediate having Mr = 45,000. The presence of at least one phosphodiester bond is sufficient for the acceptor activity, but oligonucleotides of longer chain length are preferred [PMID 6094533].
- D-mannopyranose + ATP => D-mannopyranose 6-phosphate + ADP + H+ (EC 2.7.1.7; MANNKIN-RXN)
   enzyme: mannokinase, encoded by HXK2 (YGL253W); evidence: PMID 17248750
   enzyme: mannokinase, encoded by HXK1 (YFR053C)
- ATP + a diphospho-1D-myo-inositol pentakisphosphate => ADP + a bis(diphospho)-1D-myo-inositol tetrakisphosphate (EC 2.7.4; RXN3O-347)
   enzyme: diphosphoinositol pentakisphosphate 5-kinase, encoded by KCS1 (YDR017C); evidence: PMID 11956213
- a D-hexose + ATP => D-hexose 6-phosphate + ADP + H+ (EC 2.7.1.1; HEXOKINASE-RXN)
   enzyme: hexokinase, encoded by HXK2 (YGL253W), HXK1 (YFR053C), YLR446W
- sphingosine + ATP <=> H+ + sphingosine 1-phosphate + ADP (EC 2.7.1.91; RXN3DJ-11417)
   enzyme: sphinganine kinase, encoded by YSR3 (YKR053C), LCB3 (YJL134W)
- dGMP + ATP <=> dGDP + ADP (EC 2.7.4.13, 2.7.4.12; GMKALT-RXN)
   enzyme: dGMP kinase, encoded by GUK1 (YDR454C); cofactors: Mg2+; evidence: experimental, PMID 1334480
- dihydroxyacetone + ATP <=> H+ + glycerone phosphate + ADP (EC 2.7.1.29; GLYCERONE-KINASE-RXN)
   enzyme: dihydroxyacetone kinase, encoded by DAK2 (YFL053W); evidence: experimental, PMID 12401799
   enzyme: dihydroxyacetone kinase, encoded by DAK1 (YML070W); evidence: experimental, PMID 16677304
- a single stranded DNA + n ribonucleoside triphosphate => ssDNA/pppN(pN)n-1 hybrid + n-1 diphosphate (EC 2.7.7.102, 2.7.7.101; RXN0-5021)
   enzyme: DNA primase, gene not recorded
- ATP + D-gluconate => H+ + D-gluconate 6-phosphate + ADP (EC 2.7.1.12; GLUCONOKIN-RXN)
   enzyme: gluconokinase, encoded by YDR248C
- β-D-fructofuranose + ATP => H+ + β-D-fructofuranose 6-phosphate + ADP (EC 2.7.1.4; FRUCTOKINASE-RXN)
   enzyme: fructokinase, encoded by HXK2 (YGL253W), HXK1 (YFR053C)
- a dolichol + CTP => a dolichyl phosphate + H+ + CDP (EC 2.7.1.108; DOLICHOL-KINASE-RXN)
   enzyme: dolichol kinase, encoded by SEC59 (YMR013C)
- a nucleoside triphosphate + a ribonucleic acid => diphosphate + a ribonucleic acid (EC 2.7.7.6; DNA-DIRECTED-RNA-POLYMERASE-RXN)
   enzyme: DNA-directed RNA polymerase, gene not recorded
   enzyme: DNA-directed RNA polymerase III, gene not recorded
   enzyme: DNA-directed RNA polymerase II, gene not recorded
   enzyme: mitochondrial DNA-directed RNA polymerase, gene not recorded
- a 2'-deoxyribonucleoside 5'-triphosphate + a deoxyribonucleic acid => diphosphate + a deoxyribonucleic acid (EC 2.7.7.7; DNA-DIRECTED-DNA-POLYMERASE-RXN)
   enzyme: DNA-directed DNA polymerase alpha, gene not recorded
   enzyme: DNA polymerase delta, gene not recorded (protein CPX-2101)
   enzyme: REVersionless, gene not recorded (protein CPX-1091)
   enzyme: DNA polymerase epsilon, gene not recorded
   enzyme: MItochondrial DNA Polymerase, encoded by MIP1 (YOR330C)
   enzyme: DNA Polymerase B (II), gene not recorded (protein CPX-1188)
   enzyme: DNA-directed DNA polymerase, encoded by POL5 (YEL055C), POL4 (YCR014C)
   enzyme: RADiation sensitive, encoded by RAD30 (YDR419W)
- ATP + a 1,2-diacyl-sn-glycerol => H+ + a phosphatidate + ADP (EC 2.7.1.107; DIACYLGLYKIN-RXN)
   enzyme: diacylglycerol kinase, encoded by DGK1 (YOR311C)
- ATP + dAMP <=> ADP + dADP (EC 2.7.4.13, 2.7.4.11; DEOXYADENYLATE-KINASE-RXN)
   enzyme: dAMP kinase, encoded by ADK1 (YDR226W); Km dAMP 400 µM, ATP 100 µM; evidence: experimental, PMID 6031130
- a CDP-diacylglycerol + a phosphatidylglycerol => a cardiolipin + CMP + H+ (EC 2.7.8.41; RXN-8141)
   enzyme: cardiolipin synthase, encoded by CRD1 (YDL142C)
- D-ribulose + ATP => H+ + ADP + D-ribulose 5-phosphate (EC 2.7.1.47; D-RIBULOKIN-RXN)
   enzyme: D-ribulokinase, encoded by YDR109C; Km D-ribulose 217 µM; evidence: experimental, PMID 27909055. Note: The enzyme is stereospecific for the D- enantiomer of ribulose [PMID 27909055].
- cytidine + ATP => CMP + ADP + H+ (EC 2.7.1.48, 2.7.1.213; CYTIKIN-RXN)
   enzyme: cytidine kinase, encoded by URK1 (YNR012W)
- H+ + ATP + ADP <=> phosphate + bis(5'-adenosyl) tetraphosphate (EC 2.7.7.53; ATP-ADENYLYLTRANSFERASE-RXN)
   enzyme: 5',5'''-P-1,P-4-tetraphosphate phosphorylase II, encoded by APA2 (YDR530C)
   enzyme: ATP adenylyltransferase, encoded by APA1 (YCL050C); evidence: experimental, PMID 2556364
- β-D-fructofuranose 6-phosphate + ATP => H+ + β-D-fructose 2,6-bisphosphate + ADP (EC 2.7.1.105; 6-PHOSPHOFRUCTO-2-KINASE-RXN)
   enzyme: 6-phosphofructo-2-kinase, encoded by PFK27 (YOL136C)
   enzyme: bifunctional fructose-2,6-bisphosphate 2-phosphatase/6-phosphofructo-2-kinase, encoded by YLR345W
   enzyme: 6-phosphofructose-2-kinase, encoded by PFK26 (YIL107C)
- a phytosphingosine + ATP => a phytosphingosine 1-phosphate + ADP + H+ (EC 2.7.1.91; RXN-20648)
   enzyme: sphinganine kinase, encoded by YSR3 (YKR053C), LCB3 (YJL134W)
- a 1-acyl-2-arachidonoyl-phosphatidylinositol 4-phosphate + ATP => a 1-acyl-2-arachidonoyl-sn-glycero-3-phospho-D-myo-inositol 4,5-bisphosphate + ADP + H+ (EC 2.7.1.68; RXN-20527)
   enzyme: 1-phosphatidylinositol-4-phosphate 5-kinase, encoded by MSS4 (YDR208W); evidence: computational, PMID 15189570
- a 1-acyl-2-arachidonoyl-phosphatidylinositol + ATP => a 1-acyl-2-arachidonoyl-phosphatidylinositol 4-phosphate + ADP + H+ (EC 2.7.1.67; RXN-20526)
   enzyme: 1-phosphatidylinositol 4-kinase, encoded by PIK1 (YNL267W), STT4 (YLR305C), LSB6 (YJL100W)
- a CDP-1-acyl-2-arachidonoyl-glycerol + myo-inositol => a 1-acyl-2-arachidonoyl-phosphatidylinositol + CMP + H+ (EC 2.7.8.11; RXN-20525)
   enzyme: CDP-diacylglycerol--inositol 3-phosphatidyltransferase, encoded by PIS1 (YPR113W)
- H+ + α-D-mannose 1-phosphate + GTP => GDP-α-D-mannose + diphosphate (EC 2.7.7.13; 2.7.7.13-RXN)
   enzyme: PSA1, encoded by PSA1 (YDL055C)
- ATP + a [protein]-L-histidine => ADP + a [protein]-N-phospho-L-histidine + H+ (EC 2.7.13.3; 2.7.13.3-RXN)
   enzyme: Synthetic Lethal of N-end rule, encoded by SLN1 (YIL147C)
- ATP + a [protein]-L-tyrosine => ADP + a [protein]-L-tyrosine phosphate + H+ (EC 2.7.10.1, 2.7.10.3, 2.7.12.1, 2.7.10.2; 2.7.10.1-RXN)
   enzyme: tyrosine protein kinase, encoded by MPS1 (YDL028C), RAD53 (YPL153C), MCK1 (YNL307C), SWE1 (YJL187C)
- a 2'-phospho-[ligated tRNA] + NAD+ => a spliced tRNA + ADP ribose 1'',2''-cyclic phosphate + nicotinamide (EC 2.7.1.160; 2.7.1.160-RXN)
   enzyme: tRNA 2'-phosphotransferase, encoded by TPT1 (YOL102C); evidence: experimental, PMID 9148937
- a 1-phosphatidyl-1D-myo-inositol 5-phosphate + ATP => a 1-phosphatidyl-1D-myo-inositol 4,5-bisphosphate + ADP + H+ (EC 2.7.1.149; 2.7.1.149-RXN)
   enzyme: phosphatidylinositol-5-phosphate 4-kinase, encoded by MSS4 (YDR208W)
- roseoflavin 5'-phosphate + ATP + H+ => roseoflavin adenine dinucleotide + diphosphate (EC 2.7.7.2; RXN-18511)
   enzyme: FMN adenylyltransferase, encoded by FAD1 (YDL045C)
- roseoflavin + ATP => roseoflavin 5'-phosphate + ADP + H+ (EC 2.7.1.26; RXN-18510)
   enzyme: riboflavin kinase, encoded by FMN1 (YDR236C)
- D-myo-inositol (1,4,5)-trisphosphate + 2 ATP => D-myo-inositol 1,3,4,5,6-pentakisphosphate + 2 ADP + 2 H+ (EC 2.7.1.151; RXN-13197)
   enzyme: ARGRIII inositol polyphosphate multikinase, encoded by ARG82 (YDR173C); evidence: computational, PMID 15189570
- 5'-phospho-ribonucleotide-[tRNAHis] + ATP + GTP + H2O => 5'-phospho-guanosine-ribonucleotide-[tRNAHis] + AMP + 2 diphosphate + H+ (EC 2.7.7.79; RXN-12502)
   enzyme: tRNAHis guanylyltransferase, encoded by THG1 (YGR024C); cofactors: Mg2+; evidence: experimental, PMID 14633974, 1660461
